Organism: Mus musculus
Source: CellChatDB v2

Ligand -> receptor pairs (+ joins subunits):
Flrt1 -> Flrt1 (cell-cell contact; PMID 27091502)
Flrt2 -> Flrt2 (cell-cell contact; PMID 27091502)
Flrt3 -> Flrt3 (cell-cell contact; PMID 27091502)

Ligand-side genes: Flrt1 (Leucine-rich repeat transmembrane protein FLRT1); Flrt2 (Leucine-rich repeat transmembrane protein FLRT2); Flrt3 (Leucine-rich repeat transmembrane protein FLRT3)
Receptor genes: Flrt1 (Leucine-rich repeat transmembrane protein FLRT1); Flrt2 (Leucine-rich repeat transmembrane protein FLRT2); Flrt3 (Leucine-rich repeat transmembrane protein FLRT3)

Signalling family: FLRT signalling